Organism: Homo sapiens

Complexes listed under this subunit:
- [this subunit] x6 [PDB; PDB:4ofc, PDB:4igm, PDB:4ign, PDB:7pwy, PDB:4ih3]

Subunit: ACMSD